beta-1,2,3,4,5,6-Hexachlorocyclohexane (an/aerobic) degradation pathway (EAWAG Biocatalysis/Biodegradation Database)

This pathway was started by Peter Middeldorp, Wageningen Agricultural University, The Netherlands, and completed by Ryan McLeish, Meaghan Fitzgerald and Michael Turnbull, University of Minnesota.
During the production of the pesticide Lindane (gamma-hexachlorocyclohexane (HCH)), about 85% of the product consisted of isomers such as alpha-, beta- and delta-HCH. They were discarded into the environment, causing serious soil pollution. Aerobic biodegradation mineralizes alpha-, gamma-, and delta-HCH, whereas beta-HCH persists. Therefore, the degradation of beta-HCH and the other isomers was studied under anaerobic conditions by Peter Middeldorp (Environmental Science and Technology (1996) 30(7):2345-2349), in order to develop an anaerobic soil treatment process. beta-HCH was found to anaerobically biodegrade to benzene and chlorobenzene, both of which can undergo further degradation aerobically. The pathway from beta-HCH to benzene and chlorobenzene is the first anaerobic pathway in the UM-BBD. This pathway can be carried out by a Dehalobacter sp. in coculture with a Sedimentibacter sp. (van Doesburg et al., 2005).
A second, aerobic, beta-HCH metabolic pathway is mediated by haloalkane dehalogenase LinB in Sphingomonas paucimobilis UT26. The stereochemistry of the 2,3,4,5,6-pentachlorocyclohexanol has not been determined; the stereoisomer shown is based on beta-HCH. The pentachlorocyclohexane is not further metabolized (Nagata et al., 2004).
The biodegradation pathway for gamma-hexachlorocyclohexane is found elsewhere.
Organisms known to start this pathway: Dehalobacter sp.; Sedimentibacter sp.; Sphingomonas paucimobilis UT26.

Reactions in order from the starting compound:
1. beta-1,2,3,4,5,6-Hexachlorocyclohexane + 2H+ + 2e- => delta-3,4,5,6-Tetrachlorocyclohexene + 2H+ + 2Cl-; catalysed by no enzyme named; rule bt0379: vic-Dihalogenated cyclohexane derivative to Cyclohexene derivative; reference: Middeldorp, P. J. M., Jaspers, M., Zehnder, A. J. B., & Schraa, G. (1996). Environmental Science and Technology, 30, 2345-2349.
2. beta-1,2,3,4,5,6-Hexachlorocyclohexane + H2O => 2,3,4,5,6-Pentachlorocyclohexanol + HCl; catalysed by haloalkane dehalogenase (EC 3.8.1.5); reference: Nagata Y, Prokop Z, Sato Y, Jerabek P, Kumar A, Ohtsubo Y, Tsuda M, Damborsky J. Appl Environ Microbiol (2005) 71(4): 2183-5.
3. delta-3,4,5,6-Tetrachlorocyclohexene + 2H+ + 2e- + 2H+ + 2e- => Benzene + 2H+ + 2Cl- + 2H+ + 2Cl-; catalysed by no enzyme named; via [5,6-Dichloro-1,3-cyclohexadiene]; rule bt0379: vic-Dihalogenated cyclohexane derivative to Cyclohexene derivative; rule bt0379: vic-Dihalogenated cyclohexane derivative to Cyclohexene derivative; reference: Middeldorp, P. J. M., Jaspers, M., Zehnder, A. J. B., & Schraa, G. (1996). Environmental Science and Technology, 30, 2345-2349.
4. delta-3,4,5,6-Tetrachlorocyclohexene + 2H+ + 2e- + H+ + e- => Chlorobenzene + 2H+ + 2Cl- + H+ + Cl-; catalysed by no enzyme named; via [5,6-Dichloro-1,3-Cyclohexadiene]; reference: Middeldorp, P. J. M., Jaspers, M., Zehnder, A. J. B., & Schraa, G. (1996). Environmental Science and Technology, 30, 2345-2349.
5. Benzene + O2 + NADH + H+ => cis-Dihydrobenzenediol + NAD+; catalysed by benzene 1,2-dioxygenase (EC 1.14.12.3); rule bt0367: vic-unsubstituted Aromatic to vic-Dihydrodihydroxyaromatic; reference: Zamanian M, Mason JR. Biochem J (1987) 244(3): 611-6.
6. cis-Dihydrobenzenediol + NAD+ => Catechol + NADH + H+; catalysed by cis-1,2-dihydrobenzene-1,2-diol dehydrogenase (EC 1.3.1.19); rule bt0255: vic-Dihydrodihydroxyaromatic to vic-Dihydroxyaromatic; reference: Mason JR, Geary PJ. Methods Enzymol (1990) 188: 134-7.

Text map:
                            beta-1,2,3,4,5,6-Hexachlorocyclohexane                        beta-1,2,3,4,5,6-Hexachlorocyclohexane
                                      Dehalobacter sp.                                        Sphingomonas paucimobilis UT26
                                     Sedimentibacter sp.                                                     |
                                              |                                                              | haloalkane
                                              | A                                                            | dehalogenase
                                              |                                                              |
                                              v                                                              v
                        +--- delta-3,4,5,6-Tetrachlorocyclohexene ---+                       2,3,4,5,6-Pentachlorocyclohexanol
                        |                                            |
                        | B                                          | C
                        |                                            |
                        v                                            v
                  [5,6-Dichloro-                               [5,6-Dichloro-
	       1,3-cyclohexadiene]                          1,3-cyclohexadiene]
                        |                                            |
                        |                                            |
    from the            v                                            v
 Organomercury ----> Benzene                                   Chlorobenzene
      and               |                                            |
  Triphenyltin          | benzene 1,2-dioxygenase                    |
    Pathways            |                                            |
                        |                                            v
                        v                                          to the
              cis-Dihydrobenzenediol                       Chlorobenzene Pathway
                        |
                        | cis-1,2-dihydrobenzene-
                        | 1,2-diol dehydrogenase
                        |
                        v
                     Catechol
                        |
                        |
                        v
                     to the
                   Nitrobenzene
                     Pathway